iECSF_1327: Nitrogen Metabolism
Organism: Escherichia coli SE15
9 reactions and 14 genes.

reaction | equation | compartment | EC | gene rule | PMID
ALLTN: Allantoinase | Allantoin + H2O => Allantoate + H+ | cytosol | 3.5.2.5 | ECSF_0474 | -
NODOx: Nitric oxide dioxygenase | NADH + 2 Nitric oxide + 2 O2 => H+ + NAD+ + 2 Nitrate | cytosol | 1.14.12.17 | ECSF_2391 | -
NODOy: Nitric oxide dioxygenase | NADPH + 2 Nitric oxide + 2 O2 => H+ + NADP+ + 2 Nitrate | cytosol | 1.14.12.17 | ECSF_2391 | -
NHFRBO: NADH:flavorubredoxin oxidoreductase | H+ + NADH + 2 Nitric oxide => H2O + Nitrous oxide + NAD+ | cytosol | 1.7.1.14 | ECSF_2504 and ECSF_2505 | -
NO3R1bpp: Nitrate reductase (Ubiquinol-8) | Nitrate [periplasm] + Ubiquinol-8 [cytosol] => H2O [periplasm] + Nitrite [periplasm] + Ubiquinone-8 [cytosol] | several | - | (ECSF_2084 and ECSF_2087) and ECSF_2083 and ECSF_2086 and ECSF_2085 | -
NTRIR3pp: Nitrite Reductase (Ubiquinole-8, periplasm) | 2 H+ [periplasm] + Nitrite [periplasm] + 3 Ubiquinol-8 [cytosol] => 2 H2O [periplasm] + Ammonium [periplasm] + 3 Ubiquinone-8 [cytosol] | several | - | ECSF_3943 and ECSF_3944 and ECSF_3945 and ECSF_3946 | -
NTRIR4pp: Nitrite Reductase (Menaquinole-8, periplasm) | 2 H+ [periplasm] + 3 Menaquinol 8 [cytosol] + Nitrite [periplasm] => 2 H2O [periplasm] + 3 Menaquinone 8 [cytosol] + Ammonium [periplasm] | several | - | ECSF_3943 and ECSF_3944 and ECSF_3945 and ECSF_3946 | -
NO3R2bpp: Nitrate reductase (Menaquinol-8) (periplasm) | Menaquinol 8 [cytosol] + Nitrate [periplasm] => H2O [periplasm] + Menaquinone 8 [cytosol] + Nitrite [periplasm] | several | 1.7.99.4 | (ECSF_2084 and ECSF_2087) and ECSF_2083 | -
UGLYCH: Ureidoglycolate hydrolase | H2O + 2 H+ + (-)-Ureidoglycolate => CO2 + Glyoxylate + 2 Ammonium | cytosol | 3.5.3.19, 3.5.1.116 | ECSF_0468 | -